Regulon: Zur regulon
Species: Roseobacter sp. MED193
Database: RegPrecise 3
Biological process: Zinc homeostasis
Effector: Zinc ion, (Zn2+)
Regulator family: FUR
Regulator locus tag: MED193_01515
Regulog: Zur - Rhodobacterales
Regulator type: Transcription factor
Regulation mode: repressor
Size: 4 genes in 2 operons
Method: comparative genomics reconstruction; positions are relative to the first gene's start codon

Regulated operons:
- znuA. Site: GAGATGTTATAAAATTACATGAG at -66 (score 5.6). Genes: znuA (MED193_01520): Zinc ABC transporter, periplasmic-binding protein ZnuA.
- zur-znuC-znuB. Site: CTCATGTAATTTTATAACATCTC at -111 (score 5.6). Genes: zur (MED193_01515): Zinc uptake regulation protein Zur; znuC (MED193_01510): Zinc ABC transporter, ATP-binding protein ZnuC; znuB (MED193_01505): Zinc ABC transporter, inner membrane permease protein ZnuB.
